ketogluconate metabolism in Acinetobacter baylyi ADP1
Subsystem of OptFlux repository model iAbaylyiV4, a genome-scale metabolic model of Acinetobacter baylyi ADP1. It holds 1 reaction and 1 gene.
The model file names no subsystems; reactions are grouped by the subsystem or pathway that their identifiers have in BiGG, VMH, KEGG or MetaCyc, so a group may be only a fragment of its pathway.

reaction | equation | compartment | EC | gene rule | PMID
1.1.1.215-RXN: gluconate 2-dehydrogenase | gluconate + nadp <-> 2-dehydro-d-gluconate + nadph | cytosol | - | ACIAD_RS06095 [ACIAD1327] | -